Delta-12-Prostaglandin J2
KEGG compound C05958
Also called: Delta-12-PGJ2

Properties:
  Formula: C20H30O4
  Exact mass: 334.2144
  Mol weight: 334.45

Reactions:
  Prostaglandin J2 <=> Delta-12-Prostaglandin J2 (R05058)
  Delta-12-Prostaglandin J2 <=> 15-Deoxy-Delta12,14-PGJ2 + H2O (R07067)

Pathways:
  Arachidonic acid metabolism (map00590)
  Metabolic pathways (map01100)

Classification:
  Lipids > FA  Fatty acyls > FA03 Eicosanoids > FA0301 Prostaglandins

Cross-references:
  CAS: 87893-54-7
  PubChem: 8242
  ChEBI: 28130
  LIPIDMAPS: LMFA03010020
  NIKKAJI: J351.577J
